# The Unculturable Bacterial Uncharacterized 5 TMS Protein-1 (UBUP1) Family (TC 9.B.236)

Transporter Classification Database family. Class 9: Incompletely Characterized Transport Systems; subclass 9.B: Putative transport proteins.

The Unculturable Bacterial Uncharacterized 5 TMS Protein-1 (UBUP1) Family

This family of proteins is found only in unculturable bacteria but not in any of the well characterized bacteria. The proteins are all small (~150 - 180 aas and have 5 TMSs in a 2 + 2 + 1 arrangement. The function is not know. However they may be very distantly related to MgtC family members (TC# 9.B.20) as well as Mg2+ channels (TC# 1.A.77), suggesting a potential role in magnesium transport.